Pathway figure: TREM2 activation and downstream signaling TREM2 binds to ligands such as AB, ApoE, HDL, and LDL, leading to its activation
Paper: Immune cells in Alzheimer’s disease: insights into pathogenesis and potential therapeutic targets. Xiaofeng Fu, et al. Med Rev (2021). 2024 Dec 23;5(3). PMC12207208, F3
Possible Homo sapiens genes, matched automatically to the figure's text: TREM2, TYROBP, SYK

Caption: TREM2 activation and downstream signaling TREM2 binds to ligands such as Aβ, ApoE, HDL, and LDL, leading to its activation. Following activation, TREM2 interacts with the ITAMs on TYROBP, resulting in the phosphorylation of TYROBP and the recruitment of SYK. The activation of the PI3K - AKT pathway mediated by TYROBP/SYK recruits other signaling adapters, including PLCγ and MAPKs inducing an release of Ca2+. TREM2, triggering receptors expressed on myeloid cells 2; Aβ, amyloid β-protein; ApoE, apolipoprotein E; HDL, high-density lipoprotein; LDL, low-density lipoprotein; ITAMs, immunoreceptor tyrosine-based activation motifs; TYROBP, TYRO protein tyrosine kinase-binding protein; SYK, spleen tyrosine kinase; PI3K, phosphatidylinositol 3-kinase; PLCγ, phospholipase Cγ; MAPKs, mitogen-activated protein kinases. Created with BioRender.com
